SCN3A
Organism: Homo sapiens
Identifier: Q9NY46
Protein name: Sodium channel protein type 3 subunit alpha

Regulation collected from pathway and interaction resources:
FGF11 (Fibroblast growth factor 11) inhibits SCN3A [SIGNOR; PMID 20679355]
FGF12 (Fibroblast growth factor 12) inhibits SCN3A [SIGNOR; PMID 20679355]
FGF13 (Fibroblast growth factor 13) inhibits SCN3A [SIGNOR; PMID 20679355]
FGF14 (Fibroblast growth factor 14) inhibits SCN3A [SIGNOR; PMID 20679355]
HDAC1+KDM1A+RCOR1 complex inhibits SCN3A [SPIKE; PMID 19394292]
KDM1A (Lysine-specific histone demethylase 1A) inhibits SCN3A [SPIKE; PMID 16140033]
NEDD4L (E3 ubiquitin-protein ligase NEDD4-like) inhibits SCN3A [SIGNOR; PMID 23778145]
AR (Androgen receptor) regulates transcription of SCN3A [HTRIdb; PMID 20610535]
hsa-miR-877 targets the mRNA of SCN3A [miRecords; PMID 21914725]
hsa-miR-877* targets the mRNA of SCN3A [miRecords; PMID 21914725]

Intercellular roles and location: cell surface, extracellular, intracellular, ion channel, peripheral, plasma membrane, receptor, transmembrane, transporter